L-methionine biosynthesis via de novo pathway in Pseudomonas syringae pv. tomato (strain ATCC BAA-871 / DC3000)

Class: Amino-acid biosynthesis

Sub-pathway: L-methionine from L-homocysteine (MetE route)
Step 1 of 1: 5-methyltetrahydropteroyltriglutamate--homocysteine methyltransferase, gene metE (PSPTO_4179), UniProt Q87XJ9, EC 2.1.1.14
  5-methyltetrahydropteroyltri-L-glutamate + L-homocysteine = tetrahydropteroyltri-L-glutamate + L-methionine [RHEA:21196]
  Cofactors: Zn(2+)
  Evidence for the pathway: by sequence model

Sub-pathway: O-succinyl-L-homoserine from L-homoserine
Step 1 of 1: Homoserine O-succinyltransferase, gene metXS (PSPTO_5049), UniProt Q87V90, EC 2.3.1.46
  L-homoserine + succinyl-CoA = O-succinyl-L-homoserine + CoA [RHEA:22008]
  Location: Cytoplasm
  Function: Transfers a succinyl group from succinyl-CoA to L-homoserine, forming succinyl-L-homoserine.
  Evidence for the pathway: by sequence model
